RHEA:75935: N-acetyl-D-muramoyl-L-alanyl-D-isoglutamine + ATP = 6-O-phospho-N-acetyl-D-muramoyl-L-alanyl-D-isoglutamine + ADP + H(+)

Left side:
- N-acetyl-D-muramoyl-L-alanyl-D-isoglutamine [N-acetyl-D-muramoyl-L-alanyl-D-isoglutamine(1−)]: CHEBI:155830; formula C19H31N4O11, charge -1; SMILES CC(=O)N[C@H]1C(O)O[C@H](CO)[C@@H](O)[C@@H]1O[C@H](C)C(=O)N[C@@H](C)C(=O)N[C@H](CCC(=O)[O-])C(N)=O
- ATP [ATP(4−)]: CHEBI:30616; formula C10H12N5O13P3, charge -4; SMILES Nc1ncnc2c1ncn2[C@@H]1O[C@H](COP(=O)([O-])OP(=O)([O-])OP(=O)([O-])[O-])[C@@H](O)[C@H]1O
Right side:
- 6-O-phospho-N-acetyl-D-muramoyl-L-alanyl-D-isoglutamine [6-O-phospho-N-acetylmuramoyl-L-alanyl-D-isoglutamine(3−)]: CHEBI:194492; formula C19H30N4O14P, charge -3; SMILES CC(=O)N[C@H]1C(O)O[C@H](COP(=O)([O-])[O-])[C@@H](O)[C@@H]1O[C@H](C)C(=O)N[C@@H](C)C(=O)N[C@H](CCC(=O)[O-])C(N)=O
- ADP [ADP(3−)]: CHEBI:456216; formula C10H12N5O10P2, charge -3; SMILES Nc1ncnc2c1ncn2[C@@H]1O[C@H](COP(=O)([O-])OP(=O)([O-])[O-])[C@@H](O)[C@H]1O
- H(+) [hydron]: CHEBI:15378; formula H, charge 1; SMILES [H+]
Reaction SMILES (left to right): CC(=O)N[C@H]1C(O)O[C@H](CO)[C@@H](O)[C@@H]1O[C@H](C)C(=O)N[C@@H](C)C(=O)N[C@H](CCC(=O)[O-])C(N)=O.NC1=NC=NC2=C1N=CN2[C@@H]1O[C@H](COP(=O)([O-])OP(=O)([O-])OP(=O)([O-])[O-])[C@@H](O)[C@H]1O>>CC(=O)N[C@H]1C(O)O[C@H](COP(=O)([O-])[O-])[C@@H](O)[C@@H]1O[C@H](C)C(=O)N[C@@H](C)C(=O)N[C@H](CCC(=O)[O-])C(N)=O.NC1=NC=NC2=C1N=CN2[C@@H]1O[C@H](COP(=O)([O-])OP(=O)([O-])[O-])[C@@H](O)[C@H]1O.[H+]
Status: approved, chemically balanced.
Gene Ontology function: GO:0160047 muramyl dipeptide kinase activity

Enzymes curated in Swiss-Prot (5 proteins, 5 organisms):
- Homo sapiens (Human): NAGK, N-acetyl-D-glucosamine kinase (Q9UJ70; physiological direction left-to-right; experimental; PMID:36002575)
- Bos taurus (Bovine): NAGK, N-acetyl-D-glucosamine kinase (Q3SZM9; physiological direction left-to-right; by similarity)
- Mesocricetus auratus (Golden hamster): NAGK, N-acetyl-D-glucosamine kinase (P86200; physiological direction left-to-right; by similarity)
- Mus musculus (Mouse): Nagk, N-acetyl-D-glucosamine kinase (Q9QZ08; physiological direction left-to-right; by similarity)
- Rattus norvegicus (Rat): Nagk, N-acetyl-D-glucosamine kinase (P81799; physiological direction left-to-right; by similarity)

Literature: PMID:36002575
